A KEGG ortholog group

Reactions catalysed:
2-Amino-3-carboxymuconate semialdehyde <=> 2-Aminomuconate semialdehyde + CO2 (R04323)

Pathways:
Tryptophan metabolism (map00380)
Metabolic pathways (map01100)

Modules:
Tryptophan metabolism, tryptophan => kynurenine => 2-aminomuconate (M00038)

Functional classification:
Enzymes > 4. Lyases > 4.1  Carbon-carbon lyases > 4.1.1  Carboxy-lyases > 4.1.1.45  this ortholog

This ortholog is aminocarboxymuconate-semialdehyde decarboxylase.
KEGG ortholog K03392
Symbol: ACMSD
EC: 4.1.1.45

Genes in model organisms:
Homo sapiens (human): ACMSD
Mus musculus (house mouse): Acmsd
Caenorhabditis elegans (nematode): acsd-1
Rattus norvegicus (rat): Acmsd
Danio rerio (zebrafish): acmsd

Cross-references:
GO: 0001760

References:
Fukuoka S et al. Identification and expression of a cDNA encoding human alpha-amino-beta-carboxymuconate-epsilon-semialdehyde decarboxylase (ACMSD). A key enzyme for the tryptophan-niacine pathway and "quinolinate hypothesis". J Biol Chem 277:35162-7 (2002) doi:10.1074/jbc.M200819200
